Protein glutamate methyl ester (cpd12475) in ModelSEED biochemistry

formula C7H10N2O4R2, charge 0, mass 188.0; SMILES *NC(=O)[C@H](CCC(=O)OC)NC(*)=O

Synonyms: Protein L-glutamate O5-methyl ester; Protein L-glutamate methyl ester

KEGG C04142

Formed in:
- S-Adenosyl-L-methionine + Protein glutamate <=> S-Adenosyl-homocysteine + Protein glutamate methyl ester (rxn06195, EC 2.1.1.80)
Consumed in:
- H2O + Protein glutamate methyl ester <=> H+ + Methanol + Protein glutamate (rxn06196, EC 3.1.1.61)